Relations of Homo sapiens NEDD4 in Comparative Toxicogenomics Database, through Pathway Commons
Pathway Commons computed the links between genes from records about chemicals. Many just mean that two genes share a chemical or a treatment in the cited papers.

NEDD4 has its expression controlled by NOG [PMID 27188386]; TGFB1 [PMID 30165855].
NEDD4 has its state changed by AQP7 [PMID 11972053, 32406909]; AQP9 [PMID 11972053, 19341753, 32406909]; AS3MT [PMID 28537708, 32406909]; CTSL [PMID 23968587, 32406909]; GSTO1 [PMID 16930657, 32406909]; OGA; PNP [PMID 12928150, 19248796, 32406909]; SLCO1B1 [PMID 16479312, 32406909].
NEDD4 is affected by (-)-epigallocatechin 3-gallate [PMID 22079256]; 17beta-estradiol [PMID 30165855]; 2-palmitoylglycerol [PMID 37199045]; Arsenic [PMID 25304211]; FR900359 [PMID 37730182]; N(alpha)-methyl-L-tryptophan [PMID 31054353]; SB 203580 [PMID 29180066]; acrolein [PMID 32699268]; all-trans-retinoic acid [PMID 21934132]; alpha-pinene [PMID 32699268]; aristolochic acid A [PMID 33212167]; arsenite(3-) [PMID 23974009, 32406909]; avobenzone [PMID 31016361]; benzo[a]pyrene [PMID 32717239]; bisphenol A [PMID 33376534]; cadmium sulfate [PMID 12064557, 14676411]; chromium(6+) [PMID 30690063]; cisplatin [PMID 27392435]; copper(II) sulfate [PMID 19549813]; coumarin [PMID 35688186]; cyclosporin A [PMID 25562108]; dicrotophos [PMID 28302478]; dorsomorphin [PMID 27188386]; doxorubicin [PMID 29803840]; enzyme inhibitor [PMID 23301498].
NEDD4 is affected by ethanol [PMID 23378141]; fulvestrant [PMID 29180066]; glycidyl methacrylate [PMID 36641056]; ivermectin [PMID 32959892]; methyl methanesulfonate [PMID 23649840]; methylarsonous acid [PMID 23487506]; methylmercury chloride [PMID 28001369]; ozone [PMID 32699268]; paracetamol [PMID 21420995]; perfluorooctane-1-sulfonic acid [PMID 27153767]; phenylmercury acetate [PMID 26272509, 27188386]; potassium chromate [PMID 22079256, 22714537]; silicon dioxide [PMID 25895662]; sodium arsenite [PMID 28595984, 30528433, 34032870]; sunitinib [PMID 31533062]; tunicamycin [PMID 22378314]; valproic acid [PMID 23179753, 29154799]; volatile organic compound [PMID 32699268].
NEDD4 is in a complex with G3BP1; GJA1.